One subsystem of Scott2024 - Genome-scale metabolic model of Clostridium luticellarii (BioModels MODEL2411260001), a genome-scale metabolic model of Clostridium luticellarii: 1 reaction.
The model assigns no subsystems; reactions are grouped by the KEGG pathway of their KEGG reaction, so a group may be only a fragment of its pathway.

reaction | equation | compartment | EC | gene rule | PMID
Acetyl-CoA C-acetyltransferase | 2 Acetyl-CoA <=> Acetoacetyl-CoA + CoA | cytosol | 2.3.1.9 | - | -

Subsystem: Synthesis and degradation of ketone bodies